RHEA:64012: 3 malonyl-CoA + acetyl-CoA + AH2 + 3 S-adenosyl-L-methionine = fumigermin + A + 3 S-adenosyl-L-homocysteine + 3 CO2 + 4 CoA + H2O

Left side:
- 3 x malonyl-CoA [malonyl-CoA(5−)]: CHEBI:57384; formula C24H33N7O19P3S, charge -5; SMILES CC(C)(COP(=O)([O-])OP(=O)([O-])OC[C@H]1O[C@@H](n2cnc3c(N)ncnc32)[C@H](O)[C@@H]1OP(=O)([O-])[O-])[C@@H](O)C(=O)NCCC(=O)NCCSC(=O)CC(=O)[O-]
- 3 x S-adenosyl-L-methionine [S-adenosyl-L-methionine zwitterion]: CHEBI:59789; formula C15H23N6O5S, charge 1; SMILES C[S+](CC[C@H]([NH3+])C(=O)[O-])C[C@H]1O[C@@H](n2cnc3c(N)ncnc32)[C@H](O)[C@@H]1O
- acetyl-CoA [acetyl-CoA(4−)]: CHEBI:57288; formula C23H34N7O17P3S, charge -4; SMILES CC(=O)SCCNC(=O)CCNC(=O)[C@H](O)C(C)(C)COP(=O)([O-])OP(=O)([O-])OC[C@H]1O[C@@H](n2cnc3c(N)ncnc32)[C@H](O)[C@@H]1OP(=O)([O-])[O-]
- AH2 [hydrogen donor]: CHEBI:17499; formula H2R, charge 0; SMILES [H]*[H]
Right side:
- fumigermin: CHEBI:147341; formula C11H14O3, charge 0; SMILES C/C=C(\C)c1oc(=O)c(C)c(O)c1C
- A [hydrogen acceptor]: CHEBI:13193; formula R, charge 0; SMILES *
- H2O [water]: CHEBI:15377; formula H2O, charge 0; SMILES O
- 3 x S-adenosyl-L-homocysteine [S-adenosyl-L-homocysteine zwitterion]: CHEBI:57856; formula C14H20N6O5S, charge 0; SMILES Nc1ncnc2c1ncn2[C@@H]1O[C@H](CSCC[C@H]([NH3+])C(=O)[O-])[C@@H](O)[C@H]1O
- 3 x CO2 [carbon dioxide]: CHEBI:16526; formula CO2, charge 0; SMILES O=C=O
- 4 x CoA [coenzyme A(4−)]: CHEBI:57287; formula C21H32N7O16P3S, charge -4; SMILES CC(C)(COP(=O)([O-])OP(=O)([O-])OC[C@H]1O[C@@H](n2cnc3c(N)ncnc32)[C@H](O)[C@@H]1OP(=O)([O-])[O-])[C@@H](O)C(=O)NCCC(=O)NCCS
Reaction SMILES (left to right): CC(C)(COP(=O)([O-])OP(=O)([O-])OC[C@H]1O[C@@H](N2C=NC3=C2N=CN=C3N)[C@H](O)[C@@H]1OP(=O)([O-])[O-])[C@@H](O)C(=O)NCCC(=O)NCCSC(=O)CC(=O)[O-].CC(C)(COP(=O)([O-])OP(=O)([O-])OC[C@H]1O[C@@H](N2C=NC3=C2N=CN=C3N)[C@H](O)[C@@H]1OP(=O)([O-])[O-])[C@@H](O)C(=O)NCCC(=O)NCCSC(=O)CC(=O)[O-].CC(C)(COP(=O)([O-])OP(=O)([O-])OC[C@H]1O[C@@H](N2C=NC3=C2N=CN=C3N)[C@H](O)[C@@H]1OP(=O)([O-])[O-])[C@@H](O)C(=O)NCCC(=O)NCCSC(=O)CC(=O)[O-].CC(=O)SCCNC(=O)CCNC(=O)[C@H](O)C(C)(C)COP(=O)([O-])OP(=O)([O-])OC[C@H]1O[C@@H](N2C=NC3=C2N=CN=C3N)[C@H](O)[C@@H]1OP(=O)([O-])[O-].[H]*[H].C[S+](CC[C@H]([NH3+])C(=O)[O-])C[C@H]1O[C@@H](N2C=NC3=C2N=CN=C3N)[C@H](O)[C@@H]1O.C[S+](CC[C@H]([NH3+])C(=O)[O-])C[C@H]1O[C@@H](N2C=NC3=C2N=CN=C3N)[C@H](O)[C@@H]1O.C[S+](CC[C@H]([NH3+])C(=O)[O-])C[C@H]1O[C@@H](N2C=NC3=C2N=CN=C3N)[C@H](O)[C@@H]1O>>C/C=C(\C)C1=C(C)C(O)=C(C)C(=O)O1.*.NC1=NC=NC2=C1N=CN2[C@@H]1O[C@H](CSCC[C@H]([NH3+])C(=O)[O-])[C@@H](O)[C@H]1O.NC1=NC=NC2=C1N=CN2[C@@H]1O[C@H](CSCC[C@H]([NH3+])C(=O)[O-])[C@@H](O)[C@H]1O.NC1=NC=NC2=C1N=CN2[C@@H]1O[C@H](CSCC[C@H]([NH3+])C(=O)[O-])[C@@H](O)[C@H]1O.O=C=O.O=C=O.O=C=O.CC(C)(COP(=O)([O-])OP(=O)([O-])OC[C@H]1O[C@@H](N2C=NC3=C2N=CN=C3N)[C@H](O)[C@@H]1OP(=O)([O-])[O-])[C@@H](O)C(=O)NCCC(=O)NCCS.CC(C)(COP(=O)([O-])OP(=O)([O-])OC[C@H]1O[C@@H](N2C=NC3=C2N=CN=C3N)[C@H](O)[C@@H]1OP(=O)([O-])[O-])[C@@H](O)C(=O)NCCC(=O)NCCS.CC(C)(COP(=O)([O-])OP(=O)([O-])OC[C@H]1O[C@@H](N2C=NC3=C2N=CN=C3N)[C@H](O)[C@@H]1OP(=O)([O-])[O-])[C@@H](O)C(=O)NCCC(=O)NCCS.CC(C)(COP(=O)([O-])OP(=O)([O-])OC[C@H]1O[C@@H](N2C=NC3=C2N=CN=C3N)[C@H](O)[C@@H]1OP(=O)([O-])[O-])[C@@H](O)C(=O)NCCC(=O)NCCS.[H]O[H]
Status: approved, chemically balanced.

Enzymes curated in Swiss-Prot (1 proteins, 1 organisms):
- Aspergillus fumigatus (strain ATCC MYA-4609 / CBS 101355 / FGSC A1100 / Af293) (Neosartorya fumigata): fgnA, Fumigermin synthase (Q4WKW9; physiological direction left-to-right; experimental; PMID:32083553)

Literature: PMID:32083553
